NSFL1C (Homo sapiens): relations recorded in PhosphoSitePlus

NSFL1C has its phosphorylation controlled by CDK1 [PMID 12810701, 18669648, 19651622, 20068231, 20363803, 21406692 and 12 more]; PRKACA [PMID 20068231, 30783609].